# nucleobindin 1
Class: protein
Family: EF-hand domain containing proteins
Genes: human NUCB1; mouse Nucb1; rat Nucb1

Ligands:
- KML110 (antagonist, selective; pIC50 5.0; human; PMID 26091042)
- MJN228 (antagonist, selective; pIC50 5.5; human; PMID 26091042)